Glycolysis in Nitrosococcus oceani (strain ATCC 19707 / BCRC 17464 / JCM 30415 / NCIMB 11848 / C-107)

Class: Carbohydrate degradation

Sub-pathway: D-glyceraldehyde 3-phosphate and glycerone phosphate from D-glucose
Step 2 of 4: Glucose-6-phosphate isomerase, gene pgi (Noc_0903), UniProt Q3JCN1, EC 5.3.1.9
  alpha-D-glucose 6-phosphate = beta-D-fructose 6-phosphate [RHEA:11816]
  Location: Cytoplasm
  Function: Catalyzes the reversible isomerization of glucose-6-phosphate to fructose-6-phosphate.
  Evidence for the pathway: by sequence model

Sub-pathway: D-glyceraldehyde 3-phosphate from glycerone phosphate
Step 1 of 1: Triosephosphate isomerase, gene tpiA (Noc_2566), UniProt Q3J827, EC 5.3.1.1
  D-glyceraldehyde 3-phosphate = dihydroxyacetone phosphate [RHEA:18585]
  Location: Cytoplasm
  Function: Involved in the gluconeogenesis. Catalyzes stereospecifically the conversion of dihydroxyacetone phosphate (DHAP) to D-glyceraldehyde-3-phosphate (G3P).
  Evidence for the pathway: by sequence model

Sub-pathway: pyruvate from D-glyceraldehyde 3-phosphate
Step 2 of 5: Phosphoglycerate kinase, gene pgk (Noc_2806), UniProt Q3J7E3, EC 2.7.2.3
  (2R)-3-phosphoglycerate + ATP = (2R)-3-phospho-glyceroyl phosphate + ADP [RHEA:14801]
  Location: Cytoplasm
  Evidence for the pathway: by sequence model
Step 3 of 5: 2,3-bisphosphoglycerate-dependent phosphoglycerate mutase, gene gpmA (Noc_1395), UniProt Q3JBA8, EC 5.4.2.11
  (2R)-2-phosphoglycerate = (2R)-3-phosphoglycerate [RHEA:15901]
  Evidence for the pathway: by sequence model
Step 3 of 5: 2,3-bisphosphoglycerate-independent phosphoglycerate mutase, gene gpmI (Noc_0031), UniProt Q3JF23, EC 5.4.2.12
  (2R)-2-phosphoglycerate = (2R)-3-phosphoglycerate [RHEA:15901]
  Cofactors: Mn(2+)
  Function: Catalyzes the interconversion of 2-phosphoglycerate and 3-phosphoglycerate.
  Evidence for the pathway: by sequence model
Step 4 of 5: Enolase, gene eno (Noc_0852), UniProt Q3JCT1, EC 4.2.1.11
  (2R)-2-phosphoglycerate = phosphoenolpyruvate + H2O [RHEA:10164]
  Cofactors: Mg(2+)
  Location: Cytoplasm. Secreted. Cell surface
  Evidence for the pathway: by sequence model
